Text mining of the figure suggests these Homo sapiens genes: SMC3, STAG1, STAG2, E2F4, SMAD2, SMAD3, ATR, ATM, MDM2, SMAD4, SCT, SKP2, APC, CDC20, BUB3, CDC25C, CDC25B, CDC25A, CDK2, CDK7, CDH1, E2F1, E2F2, E2F3, CDC7, DBF4, ORC2, ORC3, ORC4, ORC5, ORC6

Caption: Differentially expressed genes (DEGs) related to the cell cycle. KEGG analysis identified the “cell cycle” pathway as being enriched for DEGs found in our comparisons of palatal tissue from Tgfbr2fl/fl;Wnt1-Cre and Tgfbr2fl/fl mouse embryos at E14.5. DEGs with higher (white text in red boxes) and lower (white text in green boxes) expression in Tgfbr2fl/fl;Wnt1-Cre embryos are highlighted.
Paper: Identification of Candidate Downstream Targets of TGFβ Signaling During Palate Development by Genome-Wide Transcript Profiling. Richard C. Pelikan, et al. J Cell Biochem. ;114(4):796-807. PMC3777336, Fig. 4
Pathway figure: Differentially expressed genes (DEGs) related to the cell cycle
